A KEGG ortholog group

[Reactions catalysed]
ATP + D-Ribulose <=> ADP + D-Ribulose 5-phosphate (R01526)

[Pathways]
Pentose and glucuronate interconversions (map00040)
Metabolic pathways (map01100)

[Functional classification]
Enzymes > 2. Transferases > 2.7  Transferring phosphorus-containing groups > 2.7.1  Phosphotransferases with an alcohol group as acceptor > 2.7.1.47  this ortholog

This ortholog is D-ribulokinase.
KEGG ortholog K22935
Symbol: XK1, psk
EC: 2.7.1.47

[Genes in model organisms]
Arabidopsis thaliana (thale cress): XK-1
Oryza sativa japonica (Japanese rice): 9267504
Synechocystis sp. PCC 6803: slr1420

[Cross-references]
COG: COG1070
GO: 0019150

[References]
Xie Y et al. Crystal Structures of Putative Sugar Kinases from Synechococcus Elongatus PCC 7942 and Arabidopsis Thaliana. PLoS One 11:e0156067 (2016) doi:10.1371/journal.pone.0156067
